MNXR149036: CMP-N-trimethyl-2-aminoethylphosphonate:1,2-diacylglycerol (N-trimethyl-2-aminoethylphosphonyl)transferase

Reaction: CMP + 2 H(+) + Diacylglyceryl-N-trimethyl-2-aminoethylphosphonate = CMP-2-trimethylaminoethylphosphonate + 1,2-Diacyl-sn-glycerol
Mass and charge balanced.
Compounds:
- CMP (MNXM1103302; chebi:60377), C9H12N3O8P, charge -2, SMILES NC1=NC(=O)N([C@@H]2O[C@H](COP(=O)([O-])[O-])[C@@H](O)[C@H]2O)C=C1
- H(+) (MNXM1; mnx:PROTON), H, charge 1, SMILES [H+]
- Diacylglyceryl-N-trimethyl-2-aminoethylphosphonate (MNXM741461; keggC:C05676), C10H19NO7P*2, charge 1, SMILES [*]C(=O)OC[C@H](COP(=O)(O)CC[N+](C)(C)C)OC([*])=O
- CMP-2-trimethylaminoethylphosphonate (MNXM1103500; chebi:3281), C14H27N4O10P2, charge 1, SMILES C[N+](C)(C)CCP(=O)(O)OP(=O)(O)OC[C@H]1O[C@@H](N2C=CC(N)=NC2=O)[C@H](O)[C@@H]1O
- 1,2-Diacyl-sn-glycerol (MNXM738570; keggC:C00641), C5H6O5*2, charge 0, SMILES [*]C(=O)OCC(CO)OC([*])=O
EC numbers: 2.7.8.2 (diacylglycerol cholinephosphotransferase)

The same reaction in each source database:
- KEGG R04922 (CMP-N-trimethyl-2-aminoethylphosphonate:1,2-diacylglycerol (N-trimethyl-2-aminoethylphosphonyl)transferase): CMP-N-trimethyl-2-aminoethylphosphonate + 1,2-Diacyl-sn-glycerol <=> CMP + Diacylglyceryl-N-trimethyl-2-aminoethylphosphonate
